Ortholog: LysR family transcriptional regulator, hypochlorite-specific transcription factor HypT
KEGG ortholog K21645
Symbol: hypT, qseD

Functional classification
* KEGG Orthology (KO) > Brite Hierarchies > Protein families: genetic information processing > Transcription factors
* Transcription factors > Prokaryotic type > Helix-turn-helix > LysR family

Genes in model organisms
* Escherichia coli K-12 MG1655: hypT
* Pseudomonas aeruginosa PAO1: PA5428

Cross-references
* COG: COG0583

References
* Drazic A et al. Tetramers are the activation-competent species of the HOCl-specific transcription factor HypT. J Biol Chem 289:977-86 (2014) doi:10.1074/jbc.M113.521401
* Habdas BJ et al. The LysR-type transcriptional regulator QseD alters type three secretion in enterohemorrhagic Escherichia coli and motility in K-12 Escherichia coli. J Bacteriol 192:3699-712 (2010) doi:10.1128/JB.00382-10
